Reaction catalysed:
- 1-O-(indol-3-ylacetyl)-beta-D-glucose + myo-inositol = indole-3-acetyl-1D-myo-inositol + D-glucose
Rhea reactions: 1-O-(indol-3-ylacetyl)-beta-D-glucose + myo-inositol = indole-3-acetyl-1D-myo-inositol + D-glucose (RHEA:21180)

This is EC 2.3.1.72, indoleacetylglucose--inositol O-acyltransferase.
Class: Transferases (EC 2.-.-.-) > Acyltransferases (EC 2.3.-.-) > Transferring groups other than amino-acyl groups (EC 2.3.1.-)
Comments:
- The position of acylation is indeterminate because of the ease of acyl transfer between hydroxy groups.
